EC 3.4.21.B10: neurosin (BRENDA) (part 1 of 3)
Reaction: proteolytic cleavage of polypeptides
Class: Hydrolases > Acting on peptide bonds (peptidases) > Serine endopeptidases
Synonyms: GK, hK6, KAL-B, kallikrein 6, kallikrein-related peptidase, kallikrein-related peptidase 6, KLK6, KRP/hK6, myelencephalonspecific protease, neurosin, protease M, S01.236, serine protease 18, serine protease 9, SP59, tissue kallikrein 6, zyme

Protein in Homo sapiens: KLK6 (Q92876) (gene KLK6 or PRSS9) [Boeckmann 2003]; KLK6 (Q92876) (gene KLK6) [Yousef 2001, Grin 2015, Talieri 2012, Kim 2012]; KLK6 (Q92876) [Pampalakis 2004, Pampalakis 2006, Shan 2007, Klucky 2007, Debela 2008, Pampalakis 2008, Oikonomopoulou 2006, Li 2008, Pampalakis 2009, Liang 2012, Scarisbrick 2012b, Zhang 2014, Silva 2017, Korbakis 2017, Sananes 2018, Schrader 2015, Pampalakis 2017]; studied in [Bayes 2004, Prezas 2006, Ni 2004, Yamaguchi 2004, Darling 2006, Singh 2008, Angelo 2006, Henkhaus 2008, Luo 2006, Tatebe 2010, Krenzer 2011, BRENDA reference 718279, Santos 2016]; KLK6 (Q92876) (precursor) [Debela 2006]
Reaction and mechanism in Homo sapiens: proteolytic cleavage of polypeptides (substrate binding pocket contains an Asp residue) [Yousef 2001]
Natural substrates and products in Homo sapiens: amyloid precursor proteins + H2O -> ? (enzyme may play a role in development of Alzheimer's disease) [Yousef 2001]; enzyme is involved in breast and ovarian cancer [Yousef 2001]; regulation by steroid hormones [Yousef 2001]; polypeptide + H2O -> peptides [Yousef 2001]; plasminogen + H2O -> ? (the enzyme is regulated by an autoactivation/autoinactivation mechanism. Mature hK67 displays a trypsin-like activity against human plasminogen, the putative physiological substrate) [Bayes 2004]; alpha-synuclein + H2O -> ? (recombinant and naturally secreted KLK6 can readily cleave alpha-synuclein fibrils that have the potential for cell-to-cell propagation in a prion-like mechanism) [Pampalakis 2017]
Substrates and products in Homo sapiens: amyloid precursor proteins + H2O -> ? [Yousef 2001]; Gelatin + H2O -> ? [Bayes 2004]; hK6 does not hydrolyze the Nalpha-tosyl-L-Arg methyl ester [Bayes 2004]; Nalpha-benzoyl-L-Arg + H2O -> benzoic acid + L-Arg [Bayes 2004]; plasminogen + H2O -> ? [Bayes 2004]; benzoyl-L-Arg-7-amido-4-methylcoumarin + H2O -> benzoyl-L-Arg + 7-amino-4-methylcoumarin [Yamaguchi 2004]; N-alpha-tert-butyloxycarbonyl-Gln-Ala-Arg-7-amido-4-methylcoumarin + H2O -> N-alpha-tert-butyloxycarbonyl-Gln-Ala-Arg + 7-amino-4-methylcoumarin [Yamaguchi 2004]; N-alpha-tert-butyloxycarbonyl-Phe-Ser-Arg-7-amido-4-methylcoumarin + H2O -> N-alpha-tert-butyloxycarbonyl-Phe-Ser-Arg + 7-amino-4-methylcoumarin [Yamaguchi 2004]; N-alpha-tert-butyloxycarbonyl-Val-Pro-Arg-7-amido-4-methylcoumarin + H2O -> N-alpha-tert-butyloxycarbonyl-Val-Pro-Arg + 7-amino-4-methylcoumarin [Yamaguchi 2004]; benzyloxycarbonyl-FR-7-amido-4-methylcoumarin + H2O -> benzyloxycarbonyl-FR + 7-amino-4-methylcoumarin [Debela 2006]; benzyloxycarbonyl-LR-7-amido-4-methylcoumarin + H2O -> benzyloxycarbonyl-LR + 7-amino-4-methylcoumarin [Debela 2006]; strong preference for P1-Arg over Lys, which is accepted nearly equally as well as Ala, Met, and Nle [Debela 2006]; alpha1-Antichymotrypsin + H2O -> ? (hydrolysis of the FRET peptide derived from alpha1-antichymotrypsin) [Angelo 2006]; hydrolysis of the FRET peptide series o-aminobenzoic acid-XLRSSKQ-N-[2,4-dinitrophenyl]ethylenediamine, o-aminobenzoic acid-KXRSSKQ-N-[2,4-dinitrophenyl]ethylenediamine, o-aminobenzoic acid-KLRXSKQ-N-[2,4-dinitrophenyl]ethylenediamine, o-aminobenzoic acid-KLRSXKQ-N-[2,4-dinitrophenyl]ethylenediamine and FRET peptide derived from hK6 maturation/inactivation cleavage site or PAR. o-aminobenzoic acid-AFKFAQ-N-[2,4-dinitrophenyl]ethylenediamine, o-aminobenzoic acid-VLFEKKVYLQ-N-[2,4-dinitrophenyl]ethylenediamine and o-aminobenzoic acid-GTEASVVAPQ-N-[2,4-dinitrophenyl]ethylenediamine are not hydrolyzed [Angelo 2006]; myelin basic protein + H2O -> ? (hydrolysis of the FRET peptide derived from human myelin basic protein) [Angelo 2006]; o-aminobenzoic acid-AFRFAQ-N-[2,4-dinitrophenyl]ethylenediamine + H2O -> ? [Angelo 2006]; o-aminobenzoic acid-AFRFSQ-N-[2,4-dinitrophenyl]ethylenediamine + H2O -> ? (best synthetic substrate) [Angelo 2006]; o-aminobenzoic acid-AFRLAQ-N-[2,4-dinitrophenyl]ethylenediamine + H2O -> ? [Angelo 2006]; o-aminobenzoic acid-AFRVGQ-N-[2,4-dinitrophenyl]ethylenediamine + H2O -> ? [Angelo 2006]; o-aminobenzoic acid-EEHAFRFSQ-N-[2,4-dinitrophenyl]ethylenediamine + H2O -> ? [Angelo 2006]
Substrates and products in Homo sapiens: o-aminobenzoic acid-EELAFKFAQ-N-[2,4-dinitrophenyl]ethylenediamine + H2O -> ? [Angelo 2006]; o-aminobenzoic acid-EHSAFRFAQ-N-[2,4-dinitrophenyl]ethylenediamine + H2O -> ? [Angelo 2006]; o-aminobenzoic acid-KLRSSKQ-N-[2,4-dinitrophenyl]ethylenediamine + H2O -> ? [Angelo 2006]; plasminogen + H2O -> ? (hydrolysis of the FRET peptide derived from plasminogen) [Angelo 2006]; precursor of the Abeta amyloid peptid + H2O -> ? (hydrolysis of the FRET peptide derived from human precursor of the Abeta amyloid peptide) [Angelo 2006]; hK6 shows weak trypsin-like enzymatic activity, does not cleave Val-Leu-Lys-7-amido-4-methylcoumarin, Glu-Lys-Lys-7-amido-4-methylcoumarin and Ala-Ala-Pro-Phe-7-amido-4-methylcoumarin [Luo 2006]; Phe-Ser-Arg-7-amido-4-methylcoumarin -> Phe-Ser-Arg + 7-amino-4-methylcoumarin (purified hK6) [Luo 2006]; Pro-Phe-Arg-7-amido-4-methylcoumarin -> Pro-Phe-Arg + 7-amino-4-methylcoumarin (purified hK6) [Luo 2006]; Val-Pro-Arg-7-amido-4-methylcoumarin -> Val-Pro-Arg + 7-amino-4-methylcoumarin (purified hK6) [Luo 2006]; marked preference for Arg over Lys at position P1. Ala and Met are slightly more preferred at position P1 residues than Lys. Strong specificity for Arg and Lys at the P2 position. Activation cleavage site: EQNK-LVHG [Debela 2008]; peptide + H2O -> ? (phage-display analysis using optimum hydrolysis conditions reveals a potential cleavage motif for recombinant human KLK6: W(G/T)-A(K)-R(K)-/-(R/K)-A(R/S)-W(G/F). The preferred P1-P19 scissile bond appears to be a dibasic arginine-arginine/arginine-lysine/lysine-arginine doublet) [Debela 2008]; proteinase-activated receptor 1 + H2O -> ? (main cleavage site: NATLDPR-/-SFLLRNPNDKYE) [Oikonomopoulou 2006]; proteinase-activated receptor 2 + H2O -> ? (main cleavage site: GTNRSSKGR-/-SLIGKVDGTSHVTGKGVT) [Oikonomopoulou 2006]; proteinase-activated receptor 4 + H2O -> ? (main cleavage site: GDDSTPSILPAPR-/-GYPGOV) [Oikonomopoulou 2006]; KLK6 displays trypsin-like activity, with the P1 position occupied only by Arg and a strong preference for Ser in P1'. Increased frequency of Val or Phe at the P2 position, whereas Ala is strongly preferred at the P2' position. Cleaves peptides derived from human myelin protein and Abeta amyloid peptide [Li 2008]; WAAFRFSQA + H2O -> WAAFR + FSQA [Li 2008]; WEAFRSSDQ + H2O -> WEAFR + SSDQ [Li 2008]; WEAVRSAMW + H2O -> WEAVR + SAMW [Li 2008]; WIGFRNAGA + H2O -> WIGFR + NAGA [Li 2008]; WTAFRSAYG + H2O -> WTAFR + SAYG [Li 2008]; WYMTRSAMG + H2O -> WYMTR + SAMG [Li 2008]
Substrates and products in Homo sapiens: alpha-synuclein + H2O -> ? (neurosin may degrade alpha-synuclein, a major component of the Lewy bodies commonly observed in dopaminergic neurons of patients with sporadic Parkinsons disease) [Tatebe 2010]; benzyloxycarbonyl-L-Gln-L-Ala-L-Arg-7-amido-4-methylcoumarin + H2O -> benzyloxycarbonyl-L-Gln-L-Ala-L-Arg + 7-amino-4-methylcoumarin [Tatebe 2010]; Abz-Ala-Arg-Arg-Gln-EDDnp + H2O -> Abz-Ala-Arg + Args-Gln-EDDnp [Silva 2017]; Abz-Ala-Arg-Lys-Gln-EDDnp + H2O -> Abz-Ala-Arg + Lys-Gln-EDDnp [Silva 2017]; Abz-Ala-Lys-Arg-Gln-EDDnp + H2O -> Abz-Ala-Lys-Arg + Gln-EDDnp [Silva 2017]; Abz-Ala-Pro-Ala-Asn-Arg-Ser-Arg-Arg-Gly-Val-Ser-Glu-Thr-Gln-EDDnp + H2O -> Abz-Ala-Pro-Ala-Asn-Arg-Ser-Arg + Arg-Gly-Val-Ser-Glu-Thr-Gln-EDDnp [Silva 2017]; Abz-Arg-Thr-Ser-Arg-Arg-Lys-Arg-Tyr-Ala-Glu-His-Lys-Gln-EDDnp + H2O -> Abz-Arg-Thr-Ser-Arg-Arg-Lys-Arg + Tyr-Ala-Glu-His-Lys-Gln-EDDnp [Silva 2017]; Abz-Asp-Met-Ser-Lys-Arg-Tyr-Gly-Gly-Phe-Met-Arg-Ser-Leu-Lys-Arg-Ser-Gln-EDDnp + H2O -> ? (cleavage sites: Abz-Asp-Met-Ser-Lys-Arg-/-Tyr-Gly-Gly-Phe-Met-Arg-/-Ser-Leu-Lys-Arg-Ser-Gln-EDDnp) [Silva 2017]; Abz-Asp-Tyr-Gln-Lys-Arg-Tyr-Gly-Gly-Phe-Leu-Lys-Arg-Phe-Ala-Glu-Ala-Leu-Gln-EDDnp + H2O -> ? (cleavage sites: Abz-Asp-Tyr-Gln-Lys-Arg-/-Tyr-Gly-Gly-Phe-Leu-Lys-Arg-/-Phe-Ala-Glu-Ala-Leu-Gln-EDDnp) [Silva 2017]; Abz-Glu-Glu-Val-Lys-Arg-Tyr-Gly-Gly-Phe-Met-Arg-Gly-Leu-Lys-Arg-Ser-Gln-EDDnp + H2O -> ? (cleavage sites: Abz-Glu-Glu-Val-Lys-Arg-/-Tyr-Gly-Gly-Phe-Met-Arg-/-Gly-Leu-Lys-Arg-Ser-Gln-EDDnp) [Silva 2017]; Abz-Leu-Leu-Ala-Lys-Arg-Tyr-Gly-Gly-Phe-Met-Lys-Arg-Tyr-Gly-Gly-Phe-Met-Lys-Lys-Met-Asp-Glu-Gln-EDDnp + H2O -> ? (cleavage sites: Abz-Leu-Leu-Ala-Lys-Arg-/-Tyr-Gly-Gly-Phe-Met-Lys-Arg-/-Tyr-Gly-Gly-Phe-Met-Lys-/-Lys-Met-Asp-Glu-Gln-EDDnp) [Silva 2017]; Abz-Lys-Arg-Arg-Ser-Ser-Lys-Gln-EDDnp + H2O -> Abz-Lys-Arg-Arg + Ser-Ser-Lys-Gln-EDDnp [Silva 2017]; Abz-Lys-Leu-Arg-Arg-Ser-Lys-Gln-EDDnp + H2O -> Abz-Lys-Leu-Arg + Arg-Ser-Lys-Gln-EDDnp + Abz-Lys-Leu-Arg-Arg + Ser-Lys-Gln-EDDnp [Silva 2017]; Abz-Lys-Leu-Arg-Ser-Ser-Lys-Gln-EDDnp + H2O -> Abz-Lys-Leu-Arg + Ser-Ser-Lys-Gln-EDDnp [Silva 2017]; Abz-Lys-Lys-Arg-Ser-Ser-Lys-Gln-EDDnp + H2O -> Abz-Lys-Lys-Arg + Ser-Ser-Lys-Gln-EDDnp [Silva 2017]; Abz-Phe-Arg-Arg-Gln-EDDnp + H2O -> Abz-Phe-Arg + Arg-Gln-EDDnp [Silva 2017]; Abz-Phe-Arg-Lys-Gln-EDDnp + H2O -> Abz-Phe-Arg + Lys-Gln-EDDnp [Silva 2017]; Abz-Ser-Met-Arg-Val-Arg-Arg-His-Ser-Asp-Pro-Ala-Gln-EDDnp + H2O -> Abz-Ser-Met-Arg-Val-Arg + Arg-His-Ser-Asp-Pro-Ala-Gln-EDDnp [Silva 2017]
Substrates and products in Homo sapiens: Abz-Thr-His-Arg-Ser-Lys-Arg-Ser-Ser-Ser-His-Pro-Ile-Gln-EDDnp + H2O -> Abz-Thr-His-Arg-Ser-Lys-Arg + Ser-Ser-Ser-His-Pro-Ile-Gln-EDDnp [Silva 2017]; benzoyl-Ala-Arg-Arg-7-amido-4-carbamoylmethylcoumarin + H2O -> benzoyl-Ala-Arg + Arg-7-amido-4-carbamoylmethylcoumarin [Silva 2017]; benzoyl-Ala-Lys-Arg-7-amido-4-carbamoylmethylcoumarin + H2O -> benzoyl-Ala-Lys + Arg-7-amido-4-carbamoylmethylcoumarin [Silva 2017]; benzoyl-Ala-Phe-Arg-7-amido-4-carbamoylmethylcoumarin + H2O -> benzoyl-Ala-Phe + Arg-7-amido-4-carbamoylmethylcoumarin [Silva 2017]; benzyloxycarbonyl-Arg-Arg-7-amido-4-methylcoumarin + H2O -> benzoyl-Arg + Arg-7-amido-4-methylcoumarin [Silva 2017]; human ionotropic glutamate receptor subunit + H2O -> ? [Silva 2017]; human MMP-14 + H2O -> ? [Silva 2017]; Lys-Ala-Arg-Arg-7-amido-4-carbamoylmethylcoumarin + H2O -> Lys-Ala-Arg + Arg-7-amido-4-carbamoylmethylcoumarin [Silva 2017]; myelin basic protein + H2O -> ? [Silva 2017]; nerve growth factor + H2O -> ? [Silva 2017]; neurotrophin-3 + H2O -> ? [Silva 2017]; neurotrophin-4 + H2O -> ? [Silva 2017]; Proenkephalin + H2O -> Enkephalin + ? [Silva 2017]; protein activator receptor + H2O -> ? [Silva 2017]; Abz-KLRSSQ-EDDnp + H2O -> ? [Santos 2016]; alpha-synuclein + H2O -> ? (the enzyme cleaves human monomeric and mouse fibrilar alpha-synuclein, leading to the appearance of proteolytic peptide fragments below 15 kDa) [Pampalakis 2017]; latent transforming growth factor binding proteins 3 + H2O -> ? [Pampalakis 2017]; latent transforming growth factor binding proteins 4 + H2O -> ? [Pampalakis 2017]; pro-ADAMTS19 + H2O -> ? (KLK6 activates pro-ADAMTS19) [Pampalakis 2017]
Activators (+) in Homo sapiens: androgens (slight up-regulation) [Yousef 2001]; estrogen (up-regulaion) [Yousef 2001]; progestins (up-regulaion) [Yousef 2001]; 2'-deoxy-5-azacytidine (can reactivate KLK6 in non-expressing breast cancer cells. Induces KLK6 expression in cell lines MDA-MB-435P, BT-474, MCF-7, and ZR-75-1 and significantly increases synthesis of hK6 protein. Results in a 2fold increase in KLK6 mRNA and protein levels in HMECs. Combined 5-aza-29-deoxycytidine/trichostatin A treatment results in synergistic activation of KLK6 in MDA-MB-231 cells) [Pampalakis 2006]; EB1089 (vitamin D3 analog EB1089 can restore KLK6 expression in T47D cells) [Pampalakis 2006]; trichostatin A (moderately induces KLK6 in MDA-MB-231 cells. Combined 5-aza-29-deoxycytidine/trichostatin A treatment results in synergistic activation of KLK6 in MDA-MB-231 cells) [Pampalakis 2006]; the steroid hormones estradiol, aldosterone, dihydrotestosterone, dexamethasone and norgestrol do not significantly change KLK6 expression in ovarian cancer cell lines [Shan 2007]; chondroitin sulfate (activates hK6 in a concentration-dependent manner) [Angelo 2006]; dermatan sulfate (activates hK6 in a concentration-dependent manner) [Angelo 2006]; heparan sulfate (activates hK6 in a concentration-dependent manner) [Angelo 2006]; heparin (activates hK6 in a concentration-dependent manner) [Angelo 2006]; Sodium citrate (reveals greatest activity at pH 7.5) [Angelo 2006]; Sodium sulfate (reveals greatest activity at pH 7.5) [Angelo 2006]; caveolin-1 (mediates both KLK6 gene expression and protein secretion) [Henkhaus 2008]
Inhibitors (-) in Homo sapiens: Bovine pancreatic trypsin inhibitor (weak) [Bayes 2004]; Bowman-Birk inhibitor (weak) [Bayes 2004]; Soybean trypsin inhibitor (weak) [Bayes 2004]; antipain [Yamaguchi 2004]; Aprotinin [Yamaguchi 2004]; leupeptin [Yamaguchi 2004]; PMSF [Yamaguchi 2004]; Soybean trypsin inhibitor [Yamaguchi 2004]; Ca2+ (0.005 mM completely inhibits hK6 at pH 7.5 or 9.0) [Angelo 2006]; K+ (inhibits hK6 at pH 7.5 or 9.0) [Angelo 2006]; Mg2+ (0.005 mM completely inhibits hK6 at pH 7.5 or 9.0) [Angelo 2006]; NH4+ (inhibits hK6 at pH 7.5 or 9.0) [Angelo 2006]; Sodium citrate (inhibits the enzyme at pH 9.0) [Angelo 2006]; Sodium sulfate (inhibits the enzyme at pH 9.0) [Angelo 2006]; KLK6 secretion is reduced by nearly half in the presence of constitutively active SRC531. Pharmacological inhibition of AKT leads to reduced KLK6 expression and KLK6 secretion [Henkhaus 2008]; activity of hK6 can be suppressed by ca. 60% by monoclonal antibody E24 [Luo 2006]; alpha2-Macroglobulin [Debela 2008]; C1-inhibitor [Debela 2008]; 2-benzyl 1-[3-[(benzyloxy)carbonyl]phenyl] (2S,3S)-3-(4-hydroxybenzyl)-4-oxoazetidine-1,2-dicarboxylate [Liang 2012]; 2-[5-(5-carbamimidoyl-1H-benzimidazol-2-yl)-3'-carbamoyl-6-hydroxybiphenyl-3-yl]butanedioic acid [Liang 2012]; 2-[[4-(aminomethyl)phenyl]carbamoyl]-1-[(1-benzyl-1H-imidazol-2-yl)methyl]-3-hydroxypyridinium (crystal structure analysis of enzyme bound to inhibitor 2-[[4-(aminomethyl)phenyl]carbamoyl]-1-[(1-benzyl-1H-imidazol-2-yl)methyl]-3-hydroxypyridinium, two adjacent beta-barrels connected with several alpha helices and turns, overview) [Liang 2012]; 3-[[N-[[4-(aminomethyl)cyclohexyl]carbonyl]-O-(pyrimidin-2-yl)tyrosyl]amino]benzoic acid [Liang 2012]; 4,4'-[benzene-1,4-diylbis(methanediyloxy)]bis(3-iodobenzenecarboximidamide) [Liang 2012]; 4,4'-[pentane-1,5-diylbis(oxy)]bis(3,5-dibromobenzenecarboximidamide) [Liang 2012]; 4-amino-N-[4-(aminomethyl)phenyl]-2-hydroxybenzamide [Liang 2012]; enzyme inhibitors with a para-amidobenzylanmine P1 group and a 2-hydroxybenzamide scaffold linker identified through virtual screening, The tertiary folding of the enzyme complexed with the inhibitor, overview [Liang 2012]; N-[4-(aminomethyl)phenyl]-2-hydroxy-3-methoxybenzamide [Liang 2012]; N-[4-(aminomethyl)phenyl]-2-hydroxy-4-methoxybenzamide [Liang 2012]; N-[4-(aminomethyl)phenyl]-3-chloro-2-hydroxybenzamide [Liang 2012]; N-[4-(aminomethyl)phenyl]-3-[(1-benzyl-1H-imidazol-2-yl)methoxy]pyridine-2-carboxamide [Liang 2012]; N-[4-(aminomethyl)phenyl]-4-(dimethylamino)-2-hydroxybenzamide [Liang 2012]
Inhibitors (-) in Homo sapiens: N-[4-(aminomethyl)phenyl]-4-chloro-2-hydroxybenzamide [Liang 2012]; N-[4-(aminomethyl)phenyl]-4-ethoxy-2-hydroxybenzamide [Liang 2012]; N-[4-(aminomethyl)phenyl]-5-tert-butyl-2-hydroxybenzamide [Liang 2012]; [(4R,7R,10R,13S,16S)-10-(4-aminobutyl)-18-(benzyloxy)-13,16-bis(hydroxymethyl)-2-methyl-7-(2-methylpropyl)-6,9,12,15,18-pentaoxooctadecan-4-yl]boronic acid [Liang 2012]; Klk6-neutralizing antibodies diminish spinal cord inflammation and demyelination to early chronic phases of disease [Scarisbrick 2012b]; Abz-Phe-Arg-Lys-Gln-EDDnp [Silva 2017]; fukugetin (mixed-type inhibitor) [Santos 2016]; amyloid precursor protein Kunitz protease inhibitor domain (combinatorial approach to engineering KLK6 inhibitors via flow cytometry-based screening of a yeast-displayed mutant library of the human amyloid precursor protein Kunitz protease inhibitor domain (APPI). On the basis of this screening, APPI(M17L/I18F/S19F/F34V) (APPI-4M) is generated, an APPI variant with a KLK6 inhibition constant (Ki) of 160 pM and a turnover time of 10 days. APPI-4M is a potent KLK6 inhibitor, displaying 146fold improved affinity and 13fold improved proteolytic stability compared with wild-type APPI (APPIWT). It is demonstrated that APPI-4M acts as a functional inhibitor in a cell-based model of KLK6-dependent breast cancer invasion) [Sananes 2018]; APPI-4M (combinatorial approach to engineering KLK6 inhibitors via flow cytometry-based screening of a yeast-displayed mutant library of the human amyloid precursor protein Kunitz protease inhibitor domain (APPI). On the basis of this screening, APPI(M17L/I18F/S19F/F34V) (APPI-4M) is generated, an APPI variant with a KLK6 inhibition constant (Ki) of 160 pM and a turnover time of 10 days. APPI-4M is a potent KLK6 inhibitor, displaying 146fold improved affinity and 13fold improved proteolytic stability compared with wild-type APPI (APPIWT). It is demonstrated that APPI-4M acts as a functional inhibitor in a cell-based model of KLK6-dependent breast cancer invasion) [Sananes 2018]
Ki in Homo sapiens: 0.031 mM for Abz-Phe-Arg-Lys-Gln-EDDnp (pH 7.5, 37°C) [Silva 2017]; 0.00000016 mM for APPI-4M (pH and temperature not specified in the publication) [Sananes 2018]; 0.00000224 mM for amyloid precursor protein Kunitz protease inhibitor domain (pH and temperature not specified in the publication) [Sananes 2018]
IC50 in Homo sapiens: 0.0003 mM for N-[4-(aminomethyl)phenyl]-5-tert-butyl-2-hydroxybenzamide (pH and temperature not specified in the publication) [Liang 2012]; 0.0018 mM for N-[4-(aminomethyl)phenyl]-3-[(1-benzyl-1H-imidazol-2-yl)methoxy]pyridine-2-carboxamide (pH and temperature not specified in the publication) [Liang 2012]; 0.0018 mM for 2-[[4-(aminomethyl)phenyl]carbamoyl]-1-[(1-benzyl-1H-imidazol-2-yl)methyl]-3-hydroxypyridinium (pH and temperature not specified in the publication) [Liang 2012]; 0.0038 mM for 4-amino-N-[4-(aminomethyl)phenyl]-2-hydroxybenzamide (pH and temperature not specified in the publication) [Liang 2012]; 0.0078 mM for N-[4-(aminomethyl)phenyl]-4-chloro-2-hydroxybenzamide (pH and temperature not specified in the publication) [Liang 2012]; 0.0086 mM for N-[4-(aminomethyl)phenyl]-2-hydroxy-3-methoxybenzamide (pH and temperature not specified in the publication) [Liang 2012]; 0.0106 mM for N-[4-(aminomethyl)phenyl]-4-(dimethylamino)-2-hydroxybenzamide (pH and temperature not specified in the publication) [Liang 2012]; 0.0129 mM for N-[4-(aminomethyl)phenyl]-4-ethoxy-2-hydroxybenzamide (pH and temperature not specified in the publication) [Liang 2012]; 0.0135 mM for N-[4-(aminomethyl)phenyl]-3-chloro-2-hydroxybenzamide (pH and temperature not specified in the publication) [Liang 2012]; 0.0206 mM for N-[4-(aminomethyl)phenyl]-2-hydroxy-4-methoxybenzamide (pH and temperature not specified in the publication) [Liang 2012]; 0.0135 mM for fukugetin (at pH 7.5 and 37°C) [Santos 2016]
KM in Homo sapiens: 0.3 mM for benzoyl-L-Arg-7-amido-4-methylcoumarin [Yamaguchi 2004]; 0.0003 mM for o-aminobenzoic acid-AFRFSQ-N-[2,4-dinitrophenyl]ethylenediamine (at pH 7.5, in the presence 2 M sodium citrate) [Angelo 2006]; 0.0003 mM for o-aminobenzoic acid-AFRFAQ-N-[2,4-dinitrophenyl]ethylenediamine (at pH 7.5, in the presence 2 M sodium citrate) [Angelo 2006]; 0.001 mM for o-aminobenzoic acid-AFRVGQ-N-[2,4-dinitrophenyl]ethylenediamine (at pH 7.5, in the presence 2 M sodium citrate) [Angelo 2006]; 0.0011 mM for o-aminobenzoic acid-AFRLAQ-N-[2,4-dinitrophenyl]ethylenediamine (at pH 7.5, in the presence 2 M sodium citrate) [Angelo 2006]; 0.0014 mM for o-aminobenzoic acid-EEHAFRFSQ-N-[2,4-dinitrophenyl]ethylenediamine (at pH 7.5, in the presence 2 M sodium citrate) [Angelo 2006]; 0.0016 mM for o-aminobenzoic acid-EHSAFRFAQ-N-[2,4-dinitrophenyl]ethylenediamine (at pH 7.5, in the presence 2 M sodium citrate) [Angelo 2006]; 0.0028 mM for o-aminobenzoic acid-KLRSSKQ-N-[2,4-dinitrophenyl]ethylenediamine (at pH 7.5, in the presence 2 M sodium citrate) [Angelo 2006]; 0.004 mM for o-aminobenzoic acid-KLRSSKQ-N-[2,4-dinitrophenyl]ethylenediamine (at pH 9, without salt) [Angelo 2006]; 0.009 mM for o-aminobenzoic acid-AFRFSQ-N-[2,4-dinitrophenyl]ethylenediamine (at pH 9, without salt) [Angelo 2006]; 0.23 mM for Pro-Phe-Arg-7-amido-4-methylcoumarin (purified hK6) [Luo 2006]; 0.3 mM for Phe-Ser-Arg-7-amido-4-methylcoumarin (purified hK6) [Luo 2006]; 0.36 mM for Val-Pro-Arg-7-amido-4-methylcoumarin (purified hK6) [Luo 2006]; 0.062 mM for WAAFRFSQA (pH 7.5, 37°C) [Li 2008]; 0.069 mM for WYMTRSAMG (pH 7.5, 37°C) [Li 2008]; 0.092 mM for WEAVRSAMW (pH 7.5, 37°C) [Li 2008]; 0.182 mM for WIGFRNAGA (pH 7.5, 37°C) [Li 2008]; 0.249 mM for WEAFRSSDQ (pH 7.5, 37°C) [Li 2008]; 0.336 mM for WTAFRSAYG (pH 7.5, 37°C) [Li 2008]; 0.00036 mM for Abz-Leu-Leu-Ala-Lys-Arg-Tyr-Gly-Gly-Phe-Met-Lys-Arg-Tyr-Gly-Gly-Phe-Met-Lys-Lys-Met-Asp-Glu-Gln-EDDnp (pH 7.5, 37°C) [Silva 2017]; 0.0012 mM for Abz-Lys-Leu-Arg-Ser-Ser-Lys-Gln-EDDnp (pH 7.5, 37°C) [Silva 2017]; 0.0017 mM for Abz-Arg-Thr-Ser-Arg-Arg-Lys-Arg-Tyr-Ala-Glu-His-Lys-Gln-EDDnp (pH 7.5, 37°C) [Silva 2017]; 0.0018 mM for Abz-Asp-Met-Ser-Lys-Arg-Tyr-Gly-Gly-Phe-Met-Arg-Ser-Leu-Lys-Arg-Ser-Gln-EDDnp (pH 7.5, 37°C) [Silva 2017]; 0.0026 mM for Abz-Lys-Leu-Arg-Ser-Ser-Lys-Gln-EDDnp (pH 7.5, 37°C) [Silva 2017]; 0.004 mM for benzoyl-Ala-Arg-Arg-7-amido-4-carbamoylmethylcoumarin (pH 7.5, 37°C) [Silva 2017]; 0.0046 mM for Abz-Glu-Glu-Val-Lys-Arg-Tyr-Gly-Gly-Phe-Met-Arg-Gly-Leu-Lys-Arg-Ser-Gln-EDDnp (pH 7.5, 37°C) [Silva 2017]
KM in Homo sapiens: 0.0074 mM for Abz-Thr-His-Arg-Ser-Lys-Arg-Ser-Ser-Ser-His-Pro-Ile-Gln-EDDnp (pH 7.5, 37°C) [Silva 2017]; 0.014 mM for Abz-Ser-Met-Arg-Val-Arg-Arg-His-Ser-Asp-Pro-Ala-Gln-EDDnp (pH 7.5, 37°C) [Silva 2017]; 0.017 mM for Abz-Lys-Leu-Arg-Arg-Ser-Lys-Gln-EDDnp (pH 7.5, 37°C) [Silva 2017]; 0.021 mM for Abz-Asp-Tyr-Gln-Lys-Arg-Tyr-Gly-Gly-Phe-Leu-Lys-Arg-Phe-Ala-Glu-Ala-Leu-Gln-EDDnp (pH 7.5, 37°C) [Silva 2017]; 0.023 mM for Abz-Phe-Arg-Lys-Gln-EDDnp (pH 7.5, 37°C) [Silva 2017]; 0.023 mM for benzoyl-Ala-Lys-Arg-7-amido-4-carbamoylmethylcoumarin (pH 7.5, 37°C) [Silva 2017]; 0.025 mM for Abz-Lys-Lys-Arg-Ser-Ser-Lys-Gln-EDDnp (pH 7.5, 37°C) [Silva 2017]; 0.026 mM for benzyloxycarbonyl-Arg-Arg-7-amido-4-methylcoumarin (pH 7.5, 37°C) [Silva 2017]; 0.027 mM for Abz-Lys-Arg-Arg-Ser-Ser-Lys-Gln-EDDnp (pH 7.5, 37°C) [Silva 2017]; 0.043 mM for Abz-Phe-Arg-Arg-Gln-EDDnp (pH 7.5, 37°C) [Silva 2017]; 0.047 mM for benzoyl-Ala-Phe-Arg-7-amido-4-carbamoylmethylcoumarin (pH 7.5, 37°C) [Silva 2017]; 0.053 mM for Abz-Ala-Arg-Lys-Gln-EDDnp (pH 7.5, 37°C) [Silva 2017]; 0.055 mM for Lys-Ala-Arg-Arg-7-amido-4-carbamoylmethylcoumarin (pH 7.5, 37°C) [Silva 2017]; 0.073 mM for Abz-Ala-Arg-Arg-Gln-EDDnp (pH 7.5, 37°C) [Silva 2017]; 0.076 mM for Abz-Ala-Lys-Arg-Gln-EDDnp (pH 7.5, 37°C) [Silva 2017]
kcat in Homo sapiens: 0.4 s-1 for o-aminobenzoic acid-AFRFSQ-N-[2,4-dinitrophenyl]ethylenediamine (at pH 9, without salt) [Angelo 2006]; 2.3 s-1 for o-aminobenzoic acid-KLRSSKQ-N-[2,4-dinitrophenyl]ethylenediamine (at pH 9, without salt) [Angelo 2006]; 2.7 s-1 for o-aminobenzoic acid-AFRVGQ-N-[2,4-dinitrophenyl]ethylenediamine (at pH 7.5, in the presence 2 M sodium citrate) [Angelo 2006]; 7.1 s-1 for o-aminobenzoic acid-EEHAFRFSQ-N-[2,4-dinitrophenyl]ethylenediamine (at pH 7.5, in the presence 2 M sodium citrate) [Angelo 2006]; 7.1 s-1 for o-aminobenzoic acid-AFRFAQ-N-[2,4-dinitrophenyl]ethylenediamine (at pH 7.5, in the presence 2 M sodium citrate) [Angelo 2006]; 9.1 s-1 for o-aminobenzoic acid-EHSAFRFAQ-N-[2,4-dinitrophenyl]ethylenediamine (at pH 7.5, in the presence 2 M sodium citrate) [Angelo 2006]; 9.2 s-1 for o-aminobenzoic acid-AFRLAQ-N-[2,4-dinitrophenyl]ethylenediamine (at pH 7.5, in the presence 2 M sodium citrate) [Angelo 2006]; 11.6 s-1 for o-aminobenzoic acid-AFRFSQ-N-[2,4-dinitrophenyl]ethylenediamine (at pH 7.5, in the presence 2 M sodium citrate) [Angelo 2006]; 14.2 s-1 for o-aminobenzoic acid-KLRSSKQ-N-[2,4-dinitrophenyl]ethylenediamine (at pH 7.5, in the presence 2 M sodium citrate) [Angelo 2006]; 0.0003 s-1 for Pro-Phe-Arg-7-amido-4-methylcoumarin (purified hK6) [Luo 2006]; 0.00083 s-1 for Phe-Ser-Arg-7-amido-4-methylcoumarin (purified hK6) [Luo 2006]; 0.0013 s-1 for Val-Pro-Arg-7-amido-4-methylcoumarin (purified hK6) [Luo 2006]; 0.9 s-1 for WAAFRFSQA (pH 7.5, 37°C) [Li 2008]; 1.2 s-1 for WEAFRSSDQ (pH 7.5, 37°C) [Li 2008]; 1.4 s-1 for WYMTRSAMG (pH 7.5, 37°C) [Li 2008]; 1.7 s-1 for WIGFRNAGA (pH 7.5, 37°C) [Li 2008]; 2 s-1 for WEAVRSAMW (pH 7.5, 37°C) [Li 2008]; 3.8 s-1 for WTAFRSAYG (pH 7.5, 37°C) [Li 2008]; 0.04 s-1 for Abz-Ala-Arg-Lys-Gln-EDDnp (pH 7.5, 37°C) [Silva 2017]; 0.06 s-1 for Abz-Asp-Met-Ser-Lys-Arg-Tyr-Gly-Gly-Phe-Met-Arg-Ser-Leu-Lys-Arg-Ser-Gln-EDDnp (pH 7.5, 37°C) [Silva 2017]; 0.07 s-1 for Abz-Arg-Thr-Ser-Arg-Arg-Lys-Arg-Tyr-Ala-Glu-His-Lys-Gln-EDDnp (pH 7.5, 37°C) [Silva 2017]; 0.08 s-1 for Abz-Leu-Leu-Ala-Lys-Arg-Tyr-Gly-Gly-Phe-Met-Lys-Arg-Tyr-Gly-Gly-Phe-Met-Lys-Lys-Met-Asp-Glu-Gln-EDDnp (pH 7.5, 37°C) [Silva 2017]; 0.08 s-1 for Abz-Glu-Glu-Val-Lys-Arg-Tyr-Gly-Gly-Phe-Met-Arg-Gly-Leu-Lys-Arg-Ser-Gln-EDDnp (pH 7.5, 37°C) [Silva 2017]; 0.09 s-1 for Abz-Phe-Arg-Lys-Gln-EDDnp (pH 7.5, 37°C) [Silva 2017]; 0.1 s-1 for Abz-Ser-Met-Arg-Val-Arg-Arg-His-Ser-Asp-Pro-Ala-Gln-EDDnp (pH 7.5, 37°C) [Silva 2017]; 0.18 s-1 for Abz-Asp-Tyr-Gln-Lys-Arg-Tyr-Gly-Gly-Phe-Leu-Lys-Arg-Phe-Ala-Glu-Ala-Leu-Gln-EDDnp (pH 7.5, 37°C) [Silva 2017]
kcat in Homo sapiens: 0.2 s-1 for Abz-Thr-His-Arg-Ser-Lys-Arg-Ser-Ser-Ser-His-Pro-Ile-Gln-EDDnp (pH 7.5, 37°C) [Silva 2017]; 1.5 s-1 for Abz-Lys-Leu-Arg-Ser-Ser-Lys-Gln-EDDnp (pH 7.5, 37°C) [Silva 2017]; 1.95 s-1 for Abz-Ala-Lys-Arg-Gln-EDDnp (pH 7.5, 37°C) [Silva 2017]; 2 s-1 for Abz-Ala-Arg-Arg-Gln-EDDnp (pH 7.5, 37°C) [Silva 2017]; 2.4 s-1 for Abz-Lys-Leu-Arg-Ser-Ser-Lys-Gln-EDDnp (pH 7.5, 37°C) [Silva 2017]; 2.5 s-1 for benzoyl-Ala-Lys-Arg-7-amido-4-carbamoylmethylcoumarin (pH 7.5, 37°C) [Silva 2017]; 3 s-1 for Abz-Phe-Arg-Arg-Gln-EDDnp (pH 7.5, 37°C) [Silva 2017]; 4.6 s-1 for Abz-Lys-Arg-Arg-Ser-Ser-Lys-Gln-EDDnp (pH 7.5, 37°C) [Silva 2017]; 6.5 s-1 for benzyloxycarbonyl-Arg-Arg-7-amido-4-methylcoumarin (pH 7.5, 37°C) [Silva 2017]; 8 s-1 for benzoyl-Ala-Arg-Arg-7-amido-4-carbamoylmethylcoumarin (pH 7.5, 37°C) [Silva 2017]; 9 s-1 for Abz-Lys-Leu-Arg-Arg-Ser-Lys-Gln-EDDnp (pH 7.5, 37°C) [Silva 2017]; 9.7 s-1 for Lys-Ala-Arg-Arg-7-amido-4-carbamoylmethylcoumarin (pH 7.5, 37°C) [Silva 2017]; 10 s-1 for benzoyl-Ala-Phe-Arg-7-amido-4-carbamoylmethylcoumarin (pH 7.5, 37°C) [Silva 2017]; 18 s-1 for Abz-Lys-Lys-Arg-Ser-Ser-Lys-Gln-EDDnp (pH 7.5, 37°C) [Silva 2017]

References:
[Boeckmann 2003] Boeckmann, B.; Bairoch, A.; Apweiler, R.; Blatter, M.C.; Estreicher, A.; Gasteiger, E.; Martin M.J.; Michoud, K.; O'Donovan, C.; Phan, I.; Pilbout, S.; Schneider, M. The SWISS-PROT protein knowledgebase and its supplement TrEMBL (2003), Nucleic Acids Res., 31, 365-370.
[Yousef 2001] Yousef, G.M.; Diamandis, E.P. The new human tissue kallikrein gene family: structure, function, and association to disease (2001), Endocr. Rev., 22, 184-204.
[Pampalakis 2004] Pampalakis, G.; Kurlender, L.; Diamandis, E.P.; Sotiropoulou, G. Cloning and characterization of novel isoforms of the human kallikrein 6 gene (2004), Biochem. Biophys. Res. Commun., 320, 54-61.
[Bayes 2004] Bayes, A.; Tsetsenis, T.; Ventura, S.; Vendrell, J.; Aviles, F.X.; Sotiropoulou, G. Human kallikrein 6 activity is regulated via an autoproteolytic mechanism of activation/inactivation (2004), Biol. Chem., 385, 517-524.
[Prezas 2006] Prezas, P.; Arlt, M.J.; Viktorov, P.; Soosaipillai, A.; Holzscheiter, L.; Schmitt, M.; Talieri, M.; Diamandis, E.P.; Krueger, A.; Magdolen, V. Overexpression of the human tissue kallikrein genes KLK4, 5, 6, and 7 increases the malignant phenotype of ovarian cancer cells (2006), Biol. Chem., 387, 807-811.
[Ni 2004] Ni, X.; Zhang, W.; Huang, K.C.; Wang, Y.; Ng, S.K.; Mok, S.C.; Berkowitz, R.S.; Ng, S.W. Characterisation of human kallikrein 6/protease M expression in ovarian cancer (2004), Br. J. Cancer, 91, 725-731.
[Yamaguchi 2004] Yamaguchi, N. Neurosin or human kallikrein 6 (2004), Handbook of proteolytic enzymes (Barrett, A. J. , Rawlings, N. D. , Woessner, J. F. , eds. ) Academic Press, 2, 1585-1587.
[Darling 2006] Darling, M.R.; Jackson-Boeters, L.; Daley, T.D.; Diamandis, E.P. Human kallikrein 6 expression in salivary gland tumors (2006), J. Histochem. Cytochem., 54, 337-342.
[Pampalakis 2006] Pampalakis, G.; Sotiropoulou, G. Multiple mechanisms underlie the aberrant expression of the human kallikrein 6 gene in breast cancer (2006), Biol. Chem., 387, 773-782.
[Shan 2007] Shan, S.J.; Scorilas, A.; Katsaros, D.; Diamandis, E.P. Transcriptional upregulation of human tissue kallikrein 6 in ovarian cancer: clinical and mechanistic aspects (2007), Br. J. Cancer, 96, 362-372.
[Klucky 2007] Klucky, B.; Mueller, R.; Vogt, I.; Teurich, S.; Hartenstein, B.; Breuhahn, K.; Flechtenmacher, C.; Angel, P.; Hess, J. Kallikrein 6 induces E-cadherin shedding and promotes cell proliferation, migration, and invasion (2007), Cancer Res., 67, 8198-8206.
[Singh 2008] Singh, J.; Naran, A.; Misso, N.L.; Rigby, P.J.; Thompson, P.J.; Bhoola, K.D. Expression of kallikrein-related peptidases (KRP/hK5, 7, 6, 8) in subtypes of human lung carcinoma (2008), Int. Immunopharmacol., 8, 300-306.
[Debela 2006] Debela, M.; Magdolen, V.; Schechter, N.; Valachova, M.; Lottspeich, F.; Craik, C.S.; Choe, Y.; Bode, W.; Goettig, P. Specificity profiling of seven human tissue kallikreins reveals individual subsite preferences (2006), J. Biol. Chem., 281, 25678-25688.
[Angelo 2006] Angelo, P.F.; Lima, A.R.; Alves, F.M.; Blaber, S.I.; Scarisbrick, I.A.; Blaber, M.; Juliano, L.; Juliano, M.A. Substrate specificity of human kallikrein 6: salt and glycosaminoglycan activation effects (2006), J. Biol. Chem., 281, 3116-3126.
[Henkhaus 2008] Henkhaus, R.S.; Roy, U.K.; Cavallo-Medved, D.; Sloane, B.F.; Gerner, E.W.; Ignatenko, N.A. Caveolin-1-mediated expression and secretion of kallikrein 6 in colon cancer cells (2008), Neoplasia, 10, 140-148.
[Luo 2006] Luo, L.; Soosaipillai, A.; Grass, L.; Diamandis, E.P. Characterization of human kallikreins 6 and 10 in ascites fluid from ovarian cancer patients (2006), Tumour Biol., 27, 227-234.
[Debela 2008] Debela, M.; Beaufort, N.; Magdolen, V.; Schechter, N.M.; Craik, C.S.; Schmitt, M.; Bode, W.; Goettig, P. Structures and specificity of the human kallikrein-related peptidases KLK 4, 5, 6, and 7 (2008), Biol. Chem., 389, 623-632.
[Pampalakis 2008] Pampalakis, G.; Arampatzidou, M.; Amoutzias, G.; Kossida, S.; Sotiropoulou, G. Identification and analysis of mammalian KLK6 orthologue genes for prediction of physiological substrates (2008), Comput. Biol. Chem., 32, 111-121.
[Oikonomopoulou 2006] Oikonomopoulou, K.; Hansen, K.K.; Saifeddine, M.; Tea, I.; Blaber, M.; Blaber, S.I.; Scarisbrick, I.; Andrade-Gordon, P.; Cottrell, G.S.; Bunnett, N.W.; Diamandis, E.P.; Hollenberg, M.D. Proteinase-activated receptors, targets for kallikrein signaling (2006), J. Biol. Chem., 281, 32095-32112.
[Li 2008] Li, H.X.; Hwang, B.Y.; Laxmikanthan, G.; Blaber, S.I. Blaber, M.; Golubkov, P.A.; Ren, P.; Iverson, B.L.; Georgiou, G.: Substrate specificity of human kallikreins 1 and 6 determined by phage display (2008), Protein Sci., 17, 664-672.
[Pampalakis 2009] Pampalakis, G.; Prosnikli, E.; Agalioti, T.; Vlahou, A.; Zoumpourlis, V.; Sotiropoulou, G. A tumor-protective role for human kallikrein-related peptidase 6 in breast cancer mediated by inhibition of epithelial-to-mesenchymal transition (2009), Cancer Res., 69, 3779-3787.
[Tatebe 2010] Tatebe, H.; Watanabe, Y.; Kasai, T.; Mizuno, T.; Nakagawa, M.; Tanaka, M.; Tokuda, T. Extracellular neurosin degrades alpha-synuclein in cultured cells (2010), Neurosci. Res., 67, 341-346.
[Krenzer 2011] Krenzer, S.; Peterziel, H.; Mauch, C.; Blaber, S.I.; Blaber, M.; Angel, P.; Hess, J. Expression and function of the kallikrein-related peptidase 6 in the human melanoma microenvironment (2011), J. Invest. Dermatol., 131, 2281-2288.
[BRENDA reference 718279] BRENDA reference 718279 
[Liang 2012] Liang, G.; Chen, X.; Aldous, S.; Pu, S.F.; Mehdi, S.; Powers, E.; Xia, T.; Wang, R. Human kallikrein 6 inhibitors with a para-amidobenzylanmine P1 group identified through virtual screening (2012), Bioorg. Med. Chem. Lett., 22, 2450-2455.
[Scarisbrick 2012b] Scarisbrick, I.A.; Yoon, H.; Panos, M.; Larson, N.; Blaber, S.I.; Blaber, M.; Rodriguez, M. Kallikrein 6 regulates early CNS demyelination in a viral model of multiple sclerosis (2012), Brain Pathol., 22, 709-722.
[Zhang 2014] Zhang, Y.; Zhang, Z.; Yang, L.; Xu, B.; Li, W.; Tang, P.; Zhang, Z.; Han, N.; Gao, Y.; Cheng, S.; Xiao, T. Identification of human tissue kallikrein 6 as a potential marker of laryngeal cancer based on the relevant secretory/releasing protein database (2014), Dis. Markers, 2014, 594093.
[Grin 2015] Grin, A.; Samaan, S.; Tripathi, M.; Rotondo, F.; Kovacs, K.; Bassily, M.N.; Yousef, G.M. Evaluation of human tissue kallikrein-related peptidases 6 and 10 expression in early gastroesophageal adenocarcinoma (2015), Hum. Pathol., 46, 541-548.
[Talieri 2012] Talieri, M.; Zoma, M.; Devetzi, M.; Scorilas, A.; Ardavanis, A. Kallikrein-related peptidase 6 (KLK6) gene expression in intracranial tumors (2012), Tumour Biol., 33, 1375-1383.
[Kim 2012] Kim, J.J.; Kim, J.T.; Yoon, H.R.; Kang, M.A.; Kim, J.H.; Lee, Y.H.; Kim, J.W.; Lee, S.J.; Song, E.Y.; Myung, P.K.; Lee, H.G. Upregulation and secretion of kallikrein-related peptidase 6 (KLK6) in gastric cancer (2012), Tumour Biol., 33, 731-738.
[Silva 2017] Silva, R.N.; Oliveira, L.C.G.; Parise, C.B.; Oliveira, J.R.; Severino, B.; Corvino, A.; di Vaio, P.; Temussi, P.A.; Caliendo, G.; Santagada, V.; Juliano, L.; Juliano, M.A. Activity of human kallikrein-related peptidase 6 (KLK6) on substrates containing sequences of basic amino acids. Is it a processing protease? (2017), Biochim. Biophys. Acta, 1865, 558-564 .
[Santos 2016] Santos, J.A.; Kondo, M.Y.; Freitas, R.F.; dos Santos, M.H.; Ramalho, T.C.; Assis, D.M.; Juliano, L.; Juliano, M.A.; Puzer, L. The natural flavone fukugetin as a mixed-type inhibitor for human tissue kallikreins (2016), Bioorg. Med. Chem. Lett., 26, 1485-1489 .
[Korbakis 2017] Korbakis, D.; Soosaipillai, A.; Diamandis, E.P. Study of kallikrein-related peptidase 6 (KLK6) and its complex with alpha1-antitrypsin in biological fluids (2017), Clin. Chem. Lab. Med., 55, 1385-1396 .
[Sananes 2018] Sananes, A.; Cohen, I.; Shahar, A.; Hockla, A.; De Vita, E.; Miller, A.K.; Radisky, E.S.; Papo, N. A potent, proteolysis-resistant inhibitor of kallikrein-related peptidase 6 (KLK6) for cancer therapy, developed by combinatorial engineering (2018), J. Biol. Chem., 293, 12663-12680 .
[Schrader 2015] Schrader, C.H.; Kolb, M.; Zaoui, K.; Flechtenmacher, C.; Grabe, N.; Weber, K.J.; Hielscher, T.; Plinkert, P.K.; Hess, J. Kallikrein-related peptidase 6 regulates epithelial-to-mesenchymal transition and serves as prognostic biomarker for head and neck squamous cell carcinoma patients (2015), Mol. Cancer, 14, 107 .
[Pampalakis 2017] Pampalakis, G.; Sykioti, V.; Ximerakis, M.; Stefanakou-Kalakou, I.; Melki, R.; Vekrellis, K.; Sotiropoulou, G. KLK6 proteolysis is implicated in the turnover and uptake of extracellular alpha-synuclein species (2017), Oncotarget, 8, 14502-14515 .